4,5,7a,8,9,10,11,11a-octohydro-7H-10-methylindolol(1,7bc)(2,6)-napthyridine
Rattus norvegicus, Comparative Toxicogenomics Database, MeSH C544865

4,5,7a,8,9,10,11,11a-octohydro-7H-10-methylindolol(1,7bc)(2,6)-napthyridine results in decreased expression of protein:
- Htr2b (PMID 20374255)
